Causal activity model. Organism: Danio rerio.

1. activity of mab21l1 [mutant phenotype: PMID 33570754]
   occurs in: eye [PMID 33570754]
   is causally upstream of or within step 2 (cornea development in camera-type eye) [mutant phenotype: PMID 33570754]
2. cornea development in camera-type eye
   occurs in: cornea [PMID 33570754]

Gene products: mab21l1

Model: cornea development enabled by mab21l1 Drer